cathepsin B
EC 3.4.22.1
Class: Hydrolases > Acting on peptide bonds (peptidases) > Cysteine endopeptidases
Also called: cathepsin B1 (obsolete); cathepsin II

Reaction
* Hydrolysis of proteins with broad specificity for peptide bonds. Preferentially cleaves -Arg-Arg! bonds in small molecule substrates (thus differing from cathepsin L). In addition to being an endopeptidase, shows peptidyl-dipeptidase activity, liberating C-terminal dipeptides

Comment
* An intracellular (lysosomal) enzyme in peptidase family C1 (papain family)

Orthologs
* cathepsin B (CTSB, K01363): human CTSB; Arabidopsis AT1G02300, AT1G02305, AT4G01610

History
* EC 3.4.22.1 created 1972

References
* Bond JS and Barrett AJ. Degradation of fructose-1,6-bisphosphate aldolase by cathepsin B. Biochem J 189:17-25 (1980) PMID:7458901
* Barrett AJ and Kirschke H. Cathepsin B, Cathepsin H, and cathepsin L. Methods Enzymol 80 Pt C:535-61 (1981) PMID:7043200
* Polgar L and Csoma C. Dissociation of ionizing groups in the binding cleft inversely controls the endo- and exopeptidase activities of cathepsin B. J Biol Chem 262:14448-53 (1987) PMID:3312190
* Barrett AJ et al. Lysosomal cysteine proteinases. ISI Atlas of Science Biochemistry 1:256-260 (1988)
* Kirschke H et al. Active center differences between cathepsins L and B: the S1 binding region. FEBS Lett 228:128-30 (1988) PMID:3342870
